1,2-Dimethylhydrazine (part 9 of 21)
Mus musculus, Comparative Toxicogenomics Database, MeSH D019813

- Folic Acid inhibits the reaction [1,2-Dimethylhydrazine results in increased expression of GNAI2 mRNA] (PMID 22206623)
- [1,2-Dimethylhydrazine co-treated with Folic Acid] results in decreased expression of GNAI3 mRNA (PMID 22206623)
- [1,2-Dimethylhydrazine co-treated with Folic Acid] results in decreased expression of GNAQ mRNA (PMID 22206623)
- [1,2-Dimethylhydrazine co-treated with Folic Acid] results in increased expression of GNAS mRNA (PMID 22206623)
- Folic Acid inhibits the reaction [1,2-Dimethylhydrazine results in increased expression of GNB1 mRNA] (PMID 22206623)
- [1,2-Dimethylhydrazine co-treated with Folic Acid] results in decreased expression of GNB1L mRNA (PMID 22206623)
- [1,2-Dimethylhydrazine co-treated with Folic Acid] results in decreased expression of GNG10 mRNA (PMID 22206623)
- [1,2-Dimethylhydrazine co-treated with Folic Acid] results in decreased expression of GNG12 mRNA (PMID 22206623)
- [1,2-Dimethylhydrazine co-treated with Folic Acid] results in increased expression of GNG2 mRNA (PMID 22206623)
- [1,2-Dimethylhydrazine co-treated with Folic Acid] results in increased expression of GNG3 mRNA (PMID 22206623)
- [1,2-Dimethylhydrazine co-treated with Folic Acid] results in decreased expression of GNG5 mRNA (PMID 22206623)
- Folic Acid inhibits the reaction [1,2-Dimethylhydrazine results in increased expression of GNL1 mRNA] (PMID 22206623)
- Folic Acid inhibits the reaction [1,2-Dimethylhydrazine results in increased expression of GNL2 mRNA] (PMID 22206623)
- [1,2-Dimethylhydrazine co-treated with Folic Acid] results in decreased expression of GNPAT mRNA (PMID 22206623)
- [1,2-Dimethylhydrazine co-treated with Folic Acid] results in decreased expression of GNPNAT1 mRNA (PMID 22206623)
- [1,2-Dimethylhydrazine co-treated with Folic Acid] results in decreased expression of GNPTG mRNA (PMID 22206623)
- [1,2-Dimethylhydrazine co-treated with Folic Acid] results in decreased expression of GOLGA2 mRNA (PMID 22206623)
- [1,2-Dimethylhydrazine co-treated with Folic Acid] results in decreased expression of GOLGA7 mRNA (PMID 22206623)
- [1,2-Dimethylhydrazine co-treated with Folic Acid] results in increased expression of GOLIM4 mRNA (PMID 22206623)
- [1,2-Dimethylhydrazine co-treated with Folic Acid] results in decreased expression of GOLM1 mRNA (PMID 22206623)
- [1,2-Dimethylhydrazine co-treated with Folic Acid] results in increased expression of GOLM2 mRNA (PMID 22206623)
- [1,2-Dimethylhydrazine co-treated with Folic Acid] results in decreased expression of GOLPH3 mRNA (PMID 22206623)
- [1,2-Dimethylhydrazine co-treated with Folic Acid] results in decreased expression of GOLT1B mRNA (PMID 22206623)
- [1,2-Dimethylhydrazine co-treated with Folic Acid] results in decreased expression of GON7 mRNA (PMID 22206623)
- [1,2-Dimethylhydrazine co-treated with Folic Acid] results in decreased expression of GOPC mRNA (PMID 22206623)
- [1,2-Dimethylhydrazine co-treated with Folic Acid] results in decreased expression of GORAB mRNA (PMID 22206623)
- Folic Acid inhibits the reaction [1,2-Dimethylhydrazine results in increased expression of GORASP2 mRNA] (PMID 22206623)
- [1,2-Dimethylhydrazine co-treated with Folic Acid] results in decreased expression of GOT2 mRNA (PMID 22206623)
- [1,2-Dimethylhydrazine co-treated with Folic Acid] results in increased expression of GPALPP1 mRNA (PMID 22206623)
- Folic Acid inhibits the reaction [1,2-Dimethylhydrazine results in decreased expression of GPATCH8 mRNA] (PMID 22206623)
- Folic Acid inhibits the reaction [1,2-Dimethylhydrazine results in decreased expression of GPBP1 mRNA] (PMID 22206623)
- [1,2-Dimethylhydrazine co-treated with Folic Acid] results in decreased expression of GPD2 mRNA (PMID 22206623)
- Folic Acid inhibits the reaction [1,2-Dimethylhydrazine results in decreased expression of GPKOW mRNA] (PMID 22206623)
- Folic Acid inhibits the reaction [1,2-Dimethylhydrazine results in increased expression of GPN2 mRNA] (PMID 22206623)
- [1,2-Dimethylhydrazine co-treated with Folic Acid] results in decreased expression of GPR107 mRNA (PMID 22206623)
- Folic Acid inhibits the reaction [1,2-Dimethylhydrazine results in increased expression of GPR108 mRNA] (PMID 22206623)
- [1,2-Dimethylhydrazine co-treated with Folic Acid] results in increased expression of GPR137 mRNA (PMID 22206623)
- Folic Acid inhibits the reaction [1,2-Dimethylhydrazine results in decreased expression of GPR146 mRNA] (PMID 22206623)
- Folic Acid inhibits the reaction [1,2-Dimethylhydrazine results in decreased expression of GPR162 mRNA] (PMID 22206623)
- [1,2-Dimethylhydrazine co-treated with Folic Acid] results in increased expression of GPRASP1 mRNA (PMID 22206623)
- [1,2-Dimethylhydrazine co-treated with Folic Acid] results in increased expression of GPRASP2 mRNA (PMID 22206623)
- [1,2-Dimethylhydrazine co-treated with Folic Acid] results in decreased expression of GPRC5B mRNA (PMID 22206623)
- [1,2-Dimethylhydrazine co-treated with Folic Acid] results in decreased expression of GPSM2 mRNA (PMID 22206623)
- [1,2-Dimethylhydrazine co-treated with Folic Acid] results in increased expression of GPSM3 mRNA (PMID 22206623)
- [1,2-Dimethylhydrazine co-treated with Folic Acid] results in decreased expression of GPT2 mRNA (PMID 22206623)
- [1,2-Dimethylhydrazine co-treated with Folic Acid] results in decreased expression of GPX1 mRNA (PMID 22206623)
- Folic Acid inhibits the reaction [1,2-Dimethylhydrazine results in increased expression of GPX2 mRNA] (PMID 22206623)
- Folic Acid inhibits the reaction [1,2-Dimethylhydrazine results in increased expression of GPX3 mRNA] (PMID 22206623)
- [1,2-Dimethylhydrazine co-treated with Folic Acid] results in decreased expression of GPX4 mRNA (PMID 22206623)
- Folic Acid inhibits the reaction [1,2-Dimethylhydrazine results in increased expression of GRAMD1A mRNA] (PMID 22206623)
- [1,2-Dimethylhydrazine co-treated with Folic Acid] results in decreased expression of GRAMD2B mRNA (PMID 22206623)
- [1,2-Dimethylhydrazine co-treated with Folic Acid] results in decreased expression of GRB2 mRNA (PMID 22206623)
- [1,2-Dimethylhydrazine co-treated with Folic Acid] results in decreased expression of GRB7 mRNA (PMID 22206623)
- [1,2-Dimethylhydrazine co-treated with Folic Acid] results in decreased expression of GRCC10 mRNA (PMID 22206623)
- [1,2-Dimethylhydrazine co-treated with Folic Acid] results in decreased expression of GRHPR mRNA (PMID 22206623)
- [1,2-Dimethylhydrazine co-treated with Folic Acid] results in decreased expression of GRINA mRNA (PMID 22206623)
- [1,2-Dimethylhydrazine co-treated with Folic Acid] results in increased expression of GRK2 mRNA (PMID 22206623)
- Folic Acid inhibits the reaction [1,2-Dimethylhydrazine results in increased expression of GRK6 mRNA] (PMID 22206623)
- Folic Acid inhibits the reaction [1,2-Dimethylhydrazine results in increased expression of GRN mRNA] (PMID 22206623)
- [1,2-Dimethylhydrazine co-treated with Folic Acid] results in decreased expression of GRPEL1 mRNA (PMID 22206623)
- [1,2-Dimethylhydrazine co-treated with Folic Acid] results in decreased expression of GRSF1 mRNA (PMID 22206623)
- [1,2-Dimethylhydrazine co-treated with Folic Acid] results in decreased expression of GRTP1 mRNA (PMID 22206623)
- Folic Acid inhibits the reaction [1,2-Dimethylhydrazine results in increased expression of GRWD1 mRNA] (PMID 22206623)
- [1,2-Dimethylhydrazine co-treated with Folic Acid] results in decreased expression of GSDMC mRNA (PMID 22206623)
- [1,2-Dimethylhydrazine co-treated with Folic Acid] results in decreased expression of GSDMC3 mRNA (PMID 22206623)
- [1,2-Dimethylhydrazine co-treated with Folic Acid] results in decreased expression of GSDMD mRNA (PMID 22206623)
- [1,2-Dimethylhydrazine co-treated with Folic Acid] results in decreased expression of GSDME mRNA (PMID 22206623)
- [1,2-Dimethylhydrazine co-treated with Folic Acid] results in increased expression of GSK3A mRNA (PMID 22206623)
- [1,2-Dimethylhydrazine co-treated with Folic Acid] results in decreased expression of GSN mRNA (PMID 22206623)
- [1,2-Dimethylhydrazine co-treated with Folic Acid] results in decreased expression of GSPT1 mRNA (PMID 22206623)
- [1,2-Dimethylhydrazine co-treated with Folic Acid] results in decreased expression of GSR mRNA (PMID 22206623)
- Folic Acid inhibits the reaction [1,2-Dimethylhydrazine results in increased expression of GSS mRNA] (PMID 22206623)
- [1,2-Dimethylhydrazine co-treated with Folic Acid] results in decreased expression of GSTM1 mRNA (PMID 22206623)
- [1,2-Dimethylhydrazine co-treated with Folic Acid] results in decreased expression of GSTM2 mRNA (PMID 22206623)
- [1,2-Dimethylhydrazine co-treated with Folic Acid] results in decreased expression of GSTM5 mRNA (PMID 22206623)
- [1,2-Dimethylhydrazine co-treated with Folic Acid] results in decreased expression of GSTO1 mRNA (PMID 22206623)
- [1,2-Dimethylhydrazine co-treated with Folic Acid] results in decreased expression of GSTP1 mRNA (PMID 22206623)
- Folic Acid inhibits the reaction [1,2-Dimethylhydrazine results in decreased expression of GSTT1 mRNA] (PMID 22206623)
- [1,2-Dimethylhydrazine co-treated with Folic Acid] results in decreased expression of GSTT2 mRNA (PMID 22206623)
- [1,2-Dimethylhydrazine co-treated with Folic Acid] results in decreased expression of GSTT3 mRNA (PMID 22206623)
- [1,2-Dimethylhydrazine co-treated with Folic Acid] results in increased expression of GTDC1 mRNA (PMID 22206623)
- [1,2-Dimethylhydrazine co-treated with Folic Acid] results in decreased expression of GTF2A2 mRNA (PMID 22206623)
- [1,2-Dimethylhydrazine co-treated with Folic Acid] results in decreased expression of GTF2B mRNA (PMID 22206623)
- [1,2-Dimethylhydrazine co-treated with Folic Acid] results in decreased expression of GTF2E1 mRNA (PMID 22206623)
- [1,2-Dimethylhydrazine co-treated with Folic Acid] results in decreased expression of GTF2H1 mRNA (PMID 22206623)
- [1,2-Dimethylhydrazine co-treated with Folic Acid] results in decreased expression of GTF2H3 mRNA (PMID 22206623)
- [1,2-Dimethylhydrazine co-treated with Folic Acid] results in decreased expression of GTF2H4 mRNA (PMID 22206623)
- [1,2-Dimethylhydrazine co-treated with Folic Acid] results in increased expression of GTF2H5 mRNA (PMID 22206623)
- [1,2-Dimethylhydrazine co-treated with Folic Acid] results in decreased expression of GTF2I mRNA (PMID 22206623)
- [1,2-Dimethylhydrazine co-treated with Folic Acid] results in decreased expression of GTF2IRD1 mRNA (PMID 22206623)
- Folic Acid inhibits the reaction [1,2-Dimethylhydrazine results in increased expression of GTF2IRD2 mRNA] (PMID 22206623)
- [1,2-Dimethylhydrazine co-treated with Folic Acid] results in decreased expression of GTF3A mRNA (PMID 22206623)
- [1,2-Dimethylhydrazine co-treated with Folic Acid] results in decreased expression of GTF3C1 mRNA (PMID 22206623)
- Folic Acid inhibits the reaction [1,2-Dimethylhydrazine results in increased expression of GTF3C2 mRNA] (PMID 22206623)
- [1,2-Dimethylhydrazine co-treated with Folic Acid] results in decreased expression of GTF3C5 mRNA (PMID 22206623)
- [1,2-Dimethylhydrazine co-treated with Folic Acid] results in increased expression of GTF3C6 mRNA (PMID 22206623)
- Folic Acid inhibits the reaction [1,2-Dimethylhydrazine results in increased expression of GTPBP3 mRNA] (PMID 22206623)
- [1,2-Dimethylhydrazine co-treated with Folic Acid] results in decreased expression of GUCA1B mRNA (PMID 22206623)
- [1,2-Dimethylhydrazine co-treated with Folic Acid] results in decreased expression of GUCA2A mRNA (PMID 22206623)
- [1,2-Dimethylhydrazine co-treated with Folic Acid] results in decreased expression of GUCA2B mRNA (PMID 22206623)
- [1,2-Dimethylhydrazine co-treated with Folic Acid] results in increased expression of GUCD1 mRNA (PMID 22206623)
- [1,2-Dimethylhydrazine co-treated with Folic Acid] results in increased expression of GUCY1B1 mRNA (PMID 22206623)
- [1,2-Dimethylhydrazine co-treated with Folic Acid] results in increased expression of GUCY1B2 mRNA (PMID 22206623)
- [1,2-Dimethylhydrazine co-treated with Folic Acid] results in decreased expression of GUCY2C mRNA (PMID 22206623)
- Folic Acid inhibits the reaction [1,2-Dimethylhydrazine results in increased expression of GUK1 mRNA] (PMID 22206623)
- Folic Acid inhibits the reaction [1,2-Dimethylhydrazine results in decreased expression of GULP1 mRNA] (PMID 22206623)
- [1,2-Dimethylhydrazine co-treated with Folic Acid] results in decreased expression of GUSB mRNA (PMID 22206623)
- [1,2-Dimethylhydrazine co-treated with Folic Acid] results in increased expression of GYPC mRNA (PMID 22206623)
- Folic Acid inhibits the reaction [1,2-Dimethylhydrazine results in increased expression of H13 mRNA] (PMID 22206623)
- [1,2-Dimethylhydrazine co-treated with Folic Acid] results in decreased expression of H1F2 mRNA (PMID 22206623)
- Folic Acid inhibits the reaction [1,2-Dimethylhydrazine results in increased expression of H2-AA mRNA] (PMID 22206623)
- [1,2-Dimethylhydrazine co-treated with Folic Acid] results in increased expression of H2-AB1 mRNA (PMID 22206623)
- [1,2-Dimethylhydrazine co-treated with Folic Acid] results in decreased expression of H2AC20 mRNA (PMID 22206623)
- [1,2-Dimethylhydrazine co-treated with Folic Acid] results in decreased expression of H2AC25 mRNA (PMID 22206623)
- [1,2-Dimethylhydrazine co-treated with Folic Acid] results in decreased expression of H2AJ mRNA (PMID 22206623)
- [1,2-Dimethylhydrazine co-treated with Folic Acid] results in decreased expression of H2AX mRNA (PMID 22206623)
- [1,2-Dimethylhydrazine co-treated with Folic Acid] results in decreased expression of H2AZ1 mRNA (PMID 22206623)
- [1,2-Dimethylhydrazine co-treated with Folic Acid] results in decreased expression of H2AZ2 mRNA (PMID 22206623)
- [1,2-Dimethylhydrazine co-treated with Folic Acid] results in decreased expression of H2BC1 mRNA (PMID 22206623)
- [1,2-Dimethylhydrazine co-treated with Folic Acid] results in decreased expression of H2BC14 mRNA (PMID 22206623)
- [1,2-Dimethylhydrazine co-treated with Folic Acid] results in decreased expression of H2BC4 mRNA (PMID 22206623)
- [1,2-Dimethylhydrazine co-treated with Folic Acid] results in decreased expression of H2-M2 mRNA (PMID 22206623)
- Folic Acid inhibits the reaction [1,2-Dimethylhydrazine results in increased expression of H2-Q2 mRNA] (PMID 22206623)
- [1,2-Dimethylhydrazine co-treated with Folic Acid] results in decreased expression of H2-Q4 mRNA (PMID 22206623)
- [1,2-Dimethylhydrazine co-treated with Folic Acid] results in decreased expression of H3C4 mRNA (PMID 22206623)
- [1,2-Dimethylhydrazine co-treated with Folic Acid] results in decreased expression of H3F3A mRNA (PMID 22206623)
- [1,2-Dimethylhydrazine co-treated with Folic Acid] results in decreased expression of H3F3B mRNA (PMID 22206623)
- [1,2-Dimethylhydrazine co-treated with Folic Acid] results in decreased expression of H4C14 mRNA (PMID 22206623)
- [1,2-Dimethylhydrazine co-treated with Folic Acid] results in decreased expression of H4C16 mRNA (PMID 22206623)
- [1,2-Dimethylhydrazine co-treated with Folic Acid] results in decreased expression of H4C9 mRNA (PMID 22206623)
- Folic Acid inhibits the reaction [1,2-Dimethylhydrazine results in increased expression of HABP4 mRNA] (PMID 22206623)
- [1,2-Dimethylhydrazine co-treated with Folic Acid] results in decreased expression of HACD3 mRNA (PMID 22206623)
- [1,2-Dimethylhydrazine co-treated with Folic Acid] results in increased expression of HACE1 mRNA (PMID 22206623)
- [1,2-Dimethylhydrazine co-treated with Folic Acid] results in decreased expression of HADH mRNA (PMID 22206623)
- [1,2-Dimethylhydrazine co-treated with Folic Acid] results in decreased expression of HADHA mRNA (PMID 22206623)
- [1,2-Dimethylhydrazine co-treated with Folic Acid] results in decreased expression of HADHB mRNA (PMID 22206623)
- [1,2-Dimethylhydrazine co-treated with Folic Acid] results in decreased expression of HAO2 mRNA (PMID 22206623)
- [1,2-Dimethylhydrazine co-treated with Folic Acid] results in decreased expression of HAP1 mRNA (PMID 22206623)
- Folic Acid inhibits the reaction [1,2-Dimethylhydrazine results in increased expression of HARS1 mRNA] (PMID 22206623)
- Folic Acid inhibits the reaction [1,2-Dimethylhydrazine results in decreased expression of HARS2 mRNA] (PMID 22206623)
- [1,2-Dimethylhydrazine co-treated with Folic Acid] results in decreased expression of HAUS1 mRNA (PMID 22206623)
- [1,2-Dimethylhydrazine co-treated with Folic Acid] results in decreased expression of HAUS4 mRNA (PMID 22206623)
- [1,2-Dimethylhydrazine co-treated with Folic Acid] results in decreased expression of HAX1 mRNA (PMID 22206623)
- [1,2-Dimethylhydrazine co-treated with Folic Acid] results in decreased expression of HBP1 mRNA (PMID 22206623)
- Folic Acid inhibits the reaction [1,2-Dimethylhydrazine results in decreased expression of HCCS mRNA] (PMID 22206623)
- [1,2-Dimethylhydrazine co-treated with Folic Acid] results in decreased expression of HCFC1R1 mRNA (PMID 22206623)
- Folic Acid inhibits the reaction [1,2-Dimethylhydrazine results in increased expression of HDAC3 mRNA] (PMID 22206623)
- NFE2L2 protein affects the reaction [1,2-Dimethylhydrazine affects the expression of HDAC3 protein] (PMID 26388957)
- NFE2L2 protein affects the reaction [sulforaphane affects the reaction [1,2-Dimethylhydrazine affects the expression of HDAC3 protein]] (PMID 26388957)
- sulforaphane affects the reaction [1,2-Dimethylhydrazine affects the expression of HDAC3 protein] (PMID 26388957)
- [1,2-Dimethylhydrazine co-treated with Folic Acid] results in increased expression of HDAC5 mRNA (PMID 22206623)
- [1,2-Dimethylhydrazine co-treated with Folic Acid] results in increased expression of HDAC7 mRNA (PMID 22206623)
- [1,2-Dimethylhydrazine co-treated with Folic Acid] results in decreased expression of HDDC3 mRNA (PMID 22206623)
- Folic Acid inhibits the reaction [1,2-Dimethylhydrazine results in increased expression of HDGF mRNA] (PMID 22206623)
- [1,2-Dimethylhydrazine co-treated with Folic Acid] results in decreased expression of HDGFL2 mRNA (PMID 22206623)
- [1,2-Dimethylhydrazine co-treated with Folic Acid] results in decreased expression of HDHD3 mRNA (PMID 22206623)
- [1,2-Dimethylhydrazine co-treated with Folic Acid] results in decreased expression of HDLBP mRNA (PMID 22206623)
- Folic Acid inhibits the reaction [1,2-Dimethylhydrazine results in decreased expression of HEATR5A mRNA] (PMID 22206623)
- [1,2-Dimethylhydrazine co-treated with Folic Acid] results in decreased expression of HEBP2 mRNA (PMID 22206623)
- [1,2-Dimethylhydrazine co-treated with Folic Acid] results in decreased expression of HECTD1 mRNA (PMID 22206623)
- [1,2-Dimethylhydrazine co-treated with Folic Acid] results in increased expression of HERC2 mRNA (PMID 22206623)
- [1,2-Dimethylhydrazine co-treated with Folic Acid] results in decreased expression of HERC3 mRNA (PMID 22206623)
- Folic Acid inhibits the reaction [1,2-Dimethylhydrazine results in decreased expression of HERC4 mRNA] (PMID 22206623)
- [1,2-Dimethylhydrazine co-treated with Folic Acid] results in decreased expression of HERPUD2 mRNA (PMID 22206623)
- [1,2-Dimethylhydrazine co-treated with Curcumin] results in increased expression of HES1 mRNA (PMID 22982865)
- [1,2-Dimethylhydrazine co-treated with Folic Acid] results in decreased expression of HEXA mRNA (PMID 22206623)
- [1,2-Dimethylhydrazine co-treated with Folic Acid] results in decreased expression of HEXB mRNA (PMID 22206623)
- [1,2-Dimethylhydrazine co-treated with Folic Acid] results in decreased expression of HEXIM1 mRNA (PMID 22206623)
- Folic Acid inhibits the reaction [1,2-Dimethylhydrazine results in increased expression of HGH1 mRNA] (PMID 22206623)
- [1,2-Dimethylhydrazine co-treated with Folic Acid] results in decreased expression of HGSNAT mRNA (PMID 22206623)
- [1,2-Dimethylhydrazine co-treated with Folic Acid] results in decreased expression of HIBADH mRNA (PMID 22206623)
- [1,2-Dimethylhydrazine co-treated with Folic Acid] results in decreased expression of HIBCH mRNA (PMID 22206623)
- [1,2-Dimethylhydrazine co-treated with Folic Acid] results in decreased expression of HIC1 mRNA (PMID 22206623)
- [1,2-Dimethylhydrazine co-treated with Folic Acid] results in decreased expression of HIC2 mRNA (PMID 22206623)
- [1,2-Dimethylhydrazine co-treated with Folic Acid] results in decreased expression of HIF1A mRNA (PMID 22206623)
- [1,2-Dimethylhydrazine co-treated with Folic Acid] results in decreased expression of HIGD2A mRNA (PMID 22206623)
- [1,2-Dimethylhydrazine co-treated with Folic Acid] results in decreased expression of HINT1 mRNA (PMID 22206623)
- [1,2-Dimethylhydrazine co-treated with Folic Acid] results in decreased expression of HINT2 mRNA (PMID 22206623)
- [1,2-Dimethylhydrazine co-treated with Folic Acid] results in decreased expression of HINT3 mRNA (PMID 22206623)
- Folic Acid inhibits the reaction [1,2-Dimethylhydrazine results in decreased expression of HIPK3 mRNA] (PMID 22206623)
- [1,2-Dimethylhydrazine co-treated with Folic Acid] results in decreased expression of HIRIP3 mRNA (PMID 22206623)
- [1,2-Dimethylhydrazine co-treated with Folic Acid] results in decreased expression of HK1 mRNA (PMID 22206623)
- [1,2-Dimethylhydrazine co-treated with Folic Acid] results in decreased expression of HK2 mRNA (PMID 22206623)
- [1,2-Dimethylhydrazine co-treated with Folic Acid] results in decreased expression of HMBS mRNA (PMID 22206623)
- [1,2-Dimethylhydrazine co-treated with Folic Acid] results in decreased expression of HMCES mRNA (PMID 22206623)
- [1,2-Dimethylhydrazine co-treated with Folic Acid] results in decreased expression of HMG20A mRNA (PMID 22206623)
- [1,2-Dimethylhydrazine co-treated with Folic Acid] results in increased expression of HMG20B mRNA (PMID 22206623)
- [1,2-Dimethylhydrazine co-treated with Folic Acid] results in decreased expression of HMGA1 mRNA (PMID 22206623)
- [1,2-Dimethylhydrazine co-treated with Folic Acid] results in increased expression of HMGB1 mRNA (PMID 22206623)
- [1,2-Dimethylhydrazine co-treated with Folic Acid] results in decreased expression of HMGB1-PS7 mRNA (PMID 22206623)
- Folic Acid inhibits the reaction [1,2-Dimethylhydrazine results in increased expression of HMGB2 mRNA] (PMID 22206623)
- [1,2-Dimethylhydrazine co-treated with Folic Acid] results in decreased expression of HMGB3 mRNA (PMID 22206623)
- [1,2-Dimethylhydrazine co-treated with Folic Acid] results in decreased expression of HMGCL mRNA (PMID 22206623)
- [1,2-Dimethylhydrazine co-treated with Folic Acid] results in increased expression of HMGCS1 mRNA (PMID 22206623)
- Folic Acid inhibits the reaction [1,2-Dimethylhydrazine results in increased expression of HMGCS2 mRNA] (PMID 22206623)
- [1,2-Dimethylhydrazine co-treated with Folic Acid] results in decreased expression of HMGN1 mRNA (PMID 22206623)
- [1,2-Dimethylhydrazine co-treated with Folic Acid] results in decreased expression of HMGN2 mRNA (PMID 22206623)
- [1,2-Dimethylhydrazine co-treated with Folic Acid] results in decreased expression of HMGN5 mRNA (PMID 22206623)
- [1,2-Dimethylhydrazine co-treated with Folic Acid] results in decreased expression of HMOX1 mRNA (PMID 22206623)
- [1,2-Dimethylhydrazine co-treated with Folic Acid] results in decreased expression of HMOX2 mRNA (PMID 22206623)
- Folic Acid inhibits the reaction [1,2-Dimethylhydrazine results in decreased expression of HNF4A mRNA] (PMID 22206623)
- [1,2-Dimethylhydrazine co-treated with Folic Acid] results in decreased expression of HNRNPA2B1 mRNA (PMID 22206623)
- Folic Acid inhibits the reaction [1,2-Dimethylhydrazine results in increased expression of HNRNPA3 mRNA] (PMID 22206623)
- [1,2-Dimethylhydrazine co-treated with Folic Acid] results in decreased expression of HNRNPAB mRNA (PMID 22206623)
- [1,2-Dimethylhydrazine co-treated with Folic Acid] results in decreased expression of HNRNPD mRNA (PMID 22206623)
- [1,2-Dimethylhydrazine co-treated with Folic Acid] results in decreased expression of HNRNPH1 mRNA (PMID 22206623)
- [1,2-Dimethylhydrazine co-treated with Folic Acid] results in decreased expression of HNRNPH2 mRNA (PMID 22206623)
- [1,2-Dimethylhydrazine co-treated with Folic Acid] results in decreased expression of HNRNPK mRNA (PMID 22206623)
- [1,2-Dimethylhydrazine co-treated with Folic Acid] results in decreased expression of HNRNPL mRNA (PMID 22206623)
- [1,2-Dimethylhydrazine co-treated with Folic Acid] results in decreased expression of HNRNPLL mRNA (PMID 22206623)
- [1,2-Dimethylhydrazine co-treated with Folic Acid] results in decreased expression of HNRNPM mRNA (PMID 22206623)
- [1,2-Dimethylhydrazine co-treated with Folic Acid] results in decreased expression of HNRNPU mRNA (PMID 22206623)
- [1,2-Dimethylhydrazine co-treated with Folic Acid] results in decreased expression of HOOK2 mRNA (PMID 22206623)
- [1,2-Dimethylhydrazine co-treated with Folic Acid] results in decreased expression of HOPX mRNA (PMID 22206623)
- [1,2-Dimethylhydrazine co-treated with Folic Acid] results in decreased expression of HOXA10 mRNA (PMID 22206623)
- [1,2-Dimethylhydrazine co-treated with Folic Acid] results in increased expression of HOXA3 mRNA (PMID 22206623)
- [1,2-Dimethylhydrazine co-treated with Folic Acid] results in decreased expression of HOXA7 mRNA (PMID 22206623)
- [1,2-Dimethylhydrazine co-treated with Folic Acid] results in decreased expression of HOXB5 mRNA (PMID 22206623)
- [1,2-Dimethylhydrazine co-treated with Folic Acid] results in decreased expression of HOXB6 mRNA (PMID 22206623)
- [1,2-Dimethylhydrazine co-treated with Folic Acid] results in decreased expression of HOXD4 mRNA (PMID 22206623)
- [1,2-Dimethylhydrazine co-treated with Folic Acid] results in decreased expression of HPCAL1 mRNA (PMID 22206623)
- [1,2-Dimethylhydrazine co-treated with Folic Acid] results in decreased expression of HPGD mRNA (PMID 22206623)
- [1,2-Dimethylhydrazine co-treated with Folic Acid] results in decreased expression of HPRT1 mRNA (PMID 22206623)
- [1,2-Dimethylhydrazine co-treated with Folic Acid] results in decreased expression of HPS4 mRNA (PMID 22206623)
- [1,2-Dimethylhydrazine co-treated with Folic Acid] results in decreased expression of HPS5 mRNA (PMID 22206623)
- [1,2-Dimethylhydrazine co-treated with Folic Acid] results in decreased expression of HPS6 mRNA (PMID 22206623)
- [1,2-Dimethylhydrazine co-treated with Folic Acid] results in decreased expression of HRAS mRNA (PMID 22206623)
- [1,2-Dimethylhydrazine co-treated with Folic Acid] results in decreased expression of HSBP1 mRNA (PMID 22206623)
- [1,2-Dimethylhydrazine co-treated with Folic Acid] results in decreased expression of HSD11B1 mRNA (PMID 22206623)
- [1,2-Dimethylhydrazine co-treated with Folic Acid] results in decreased expression of HSD17B10 mRNA (PMID 22206623)
- [1,2-Dimethylhydrazine co-treated with Folic Acid] results in decreased expression of HSD17B4 mRNA (PMID 22206623)
- [1,2-Dimethylhydrazine co-treated with Folic Acid] results in increased expression of HSD17B8 mRNA (PMID 22206623)
- [1,2-Dimethylhydrazine co-treated with Folic Acid] results in decreased expression of HSDL2 mRNA (PMID 22206623)
- Folic Acid inhibits the reaction [1,2-Dimethylhydrazine results in increased expression of HSP90AA1 mRNA] (PMID 22206623)
- [1,2-Dimethylhydrazine co-treated with Folic Acid] results in increased expression of HSP90AB1 mRNA (PMID 22206623)
- [1,2-Dimethylhydrazine co-treated with Folic Acid] results in decreased expression of HSP90B1 mRNA (PMID 22206623)
- [1,2-Dimethylhydrazine co-treated with Folic Acid] results in decreased expression of HSPA14 mRNA (PMID 22206623)
- Folic Acid inhibits the reaction [1,2-Dimethylhydrazine results in increased expression of HSPA4 mRNA] (PMID 22206623)
- Folic Acid inhibits the reaction [1,2-Dimethylhydrazine results in increased expression of HSPA5 mRNA] (PMID 22206623)
- Folic Acid inhibits the reaction [1,2-Dimethylhydrazine results in increased expression of HSPA8 mRNA] (PMID 22206623)
- Folic Acid inhibits the reaction [1,2-Dimethylhydrazine results in increased expression of HSPA9 mRNA] (PMID 22206623)
- Folic Acid inhibits the reaction [1,2-Dimethylhydrazine results in increased expression of HSPBP1 mRNA] (PMID 22206623)
- Folic Acid inhibits the reaction [1,2-Dimethylhydrazine results in increased expression of HSPD1 mRNA] (PMID 22206623)
- [1,2-Dimethylhydrazine co-treated with Folic Acid] results in decreased expression of HSPE1 mRNA (PMID 22206623)
- Folic Acid inhibits the reaction [1,2-Dimethylhydrazine results in increased expression of HSPG2 mRNA] (PMID 22206623)
- Folic Acid inhibits the reaction [1,2-Dimethylhydrazine results in increased expression of HSPH1 mRNA] (PMID 22206623)
- [1,2-Dimethylhydrazine co-treated with Folic Acid] results in decreased expression of HTATSF1 mRNA (PMID 22206623)
- Folic Acid inhibits the reaction [1,2-Dimethylhydrazine results in decreased expression of HTR1D mRNA] (PMID 22206623)
- Folic Acid inhibits the reaction [1,2-Dimethylhydrazine results in increased expression of HTRA1 mRNA] (PMID 22206623)
- [1,2-Dimethylhydrazine co-treated with Folic Acid] results in decreased expression of HTRA2 mRNA (PMID 22206623)
- [1,2-Dimethylhydrazine co-treated with Folic Acid] results in decreased expression of HUNK mRNA (PMID 22206623)
- [1,2-Dimethylhydrazine co-treated with Folic Acid] results in decreased expression of HYAL2 mRNA (PMID 22206623)
- [1,2-Dimethylhydrazine co-treated with Folic Acid] results in decreased expression of HYPK mRNA (PMID 22206623)
- Folic Acid inhibits the reaction [1,2-Dimethylhydrazine results in increased expression of IARS1 mRNA] (PMID 22206623)
- [1,2-Dimethylhydrazine co-treated with Folic Acid] results in increased expression of IBTK mRNA (PMID 22206623)
- [1,2-Dimethylhydrazine co-treated with Folic Acid] results in increased expression of ICAM2 mRNA (PMID 22206623)
- [1,2-Dimethylhydrazine co-treated with Folic Acid] results in increased expression of ICOSL mRNA (PMID 22206623)
